# ATP:ATP adenylyltransferase (cyclizing)
KEGG reaction R10342

## Equation
2 ATP <=> 2 Diphosphate + Cyclic di-3',5'-adenylate

## Compounds
ATP (C00002, C10H16N5O13P3)
Diphosphate (C00013, H4P2O7)
Cyclic di-3',5'-adenylate (C20565, C20H24N10O12P2)

## Enzymes
diadenylate cyclase (EC 2.7.7.85)

## Cross-references
RHEA: 35658
